(R)-pantothenate biosynthesis in Rhizobium etli (strain ATCC 51251 / DSM 11541 / JCM 21823 / NBRC 15573 / CFN 42)

Class: Cofactor biosynthesis

Sub-pathway: (R)-pantoate from 3-methyl-2-oxobutanoate
Step 1 of 2: 3-methyl-2-oxobutanoate hydroxymethyltransferase, gene panB (RHE_PF00002), UniProt Q2JZU0, EC 2.1.2.11
  (6R)-5,10-methylene-5,6,7,8-tetrahydrofolate + 3-methyl-2-oxobutanoate + H2O = 2-dehydropantoate + (6S)-5,6,7,8-tetrahydrofolate [RHEA:11824]
  Cofactors: Mg(2+)
  Location: Cytoplasm
  Evidence for the pathway: by sequence model

Sub-pathway: (R)-pantothenate from (R)-pantoate and beta-alanine
Step 1 of 1: Pantothenate synthetase, gene panC (RHE_PF00001), UniProt Q2JZU1, EC 6.3.2.1
  (R)-pantoate + beta-alanine + ATP = (R)-pantothenate + AMP + diphosphate + H(+) [RHEA:10912]
  Location: Cytoplasm
  Evidence for the pathway: by sequence model
